2-Hydroxy-6-oxo-6-(2-hydroxyphenyl)-hexa-2,4-dienoate (cpd04865) in ModelSEED biochemistry

formula C12H9O5, charge -1, mass 233.0; SMILES O=C([O-])/C(O)=C\C=C/C(=O)c1ccccc1O; InChIKey MWGXDZHCLRMDFE-TZFLZTJBSA-M

Synonyms: (2E,4Z)-2-hydroxy-6-(2-oxidophenyl)-6-oxohexa-2,4-dienoate; (2Z,2E)-2-hydroxy-6-oxo-6-(2-hydroxyphenyl)-hexa-2,4-dienoate; (2Z,2E)-2-hydroxy-6-oxo-6-(2-hydroxyphenyl)-hexa-2,4-dienoic acid; 2-hydroxy-6-(2-hydroxyphenyl)-6-oxo-cis,cis-hexa-2,4-dienoate; 2-hydroxy-6-oxo-6-(2-hydroxyphenyl)-2,4-hexadienoate; 2-hydroxy-6-oxo-6-(2-hydroxyphenyl)-hexa-2,4-dienoic acid; HOHPDA

KEGG C07731; MetaCyc CPD-928; ChEBI 79172

Formed in:
- O2 + 2,2',3-Trihydroxybiphenyl => H+ + 2-Hydroxy-6-oxo-6-(2-hydroxyphenyl)-hexa-2,4-dienoate (rxn03711, EC 1.13.11.-)
Consumed in:
- H2O + 2-Hydroxy-6-oxo-6-(2-hydroxyphenyl)-hexa-2,4-dienoate => H+ + Oxopent-4-enoate + SALC (rxn03661, EC 3.7.1.8)
- H2O + 2-Hydroxy-6-oxo-6-(2-hydroxyphenyl)-hexa-2,4-dienoate => H+ + SALC + 2-keto-4-pentenoate (rxn20768, EC 3.7.1.8)
- H2O + 2-Hydroxy-6-oxo-6-(2-hydroxyphenyl)-hexa-2,4-dienoate => H+ + SALC + (2Z)-2-hydroxypenta-2,4-dienoate (rxn43673)